4-hydroxy-2(1 H )-quinolone biosynthesis (PWY-6661)

Organism: Pseudomonas aeruginosa PAO1
Source: PAMDB

Reactions of these enzymes among the pathway's metabolites:
1. anthranilate + ATP + coenzyme A => anthraniloyl-CoA + AMP + diphosphate; enzyme: PqsA (pqsA)

Proteins:
Anthranilate synthase component 1 (trpE, PA0609); PqsA (pqsA, PA0996); PqsD (pqsD, PA0999); anthranilate synthase component II phenazine biosynthesis protein PhnB (phnB, PA1002); anthranilate synthase component I phenazine biosynthesis protein PhnA (phnA, PA1001); Para-aminobenzoate synthase glutamine amidotransferase component II (pabA, PA0649)

Metabolites:
Hydrogen ion; AMP; ATP; coenzyme A; diphosphate; Carbon dioxide; pyruvate; malonyl-CoA; anthranilate; anthraniloyl-CoA; L-glutamate; L-Glutamine; DHQ; chorismate